HAND1: pathway-derived functional interactions
Reactome functional interaction network. Organism: Homo sapiens.

HAND1 is acted on by [expression control] CTBP2, SUZ12, TCF12.
HAND1 is functionally linked, without direction, to [same complex, shared input] ELSPBP1, HAND2, MEF2C, NKX2-5.